An enzyme

The enzyme described above: Deleted entry
EC 1.16.8.1
Class: Oxidoreductases > Oxidizing metal ions > With a flavin as acceptor

Comment
- Deleted entry: cob(II)yrinic acid a,c-diamide reductase. This activity is now known to be catalyzed by EC 2.5.1.17, corrinoid adenosyltransferase

History
- EC 1.16.8.1 created 2004, deleted 2019
